Automatic matches of the figure's words to Homo sapiens gene names (unchecked): EIF3E

Caption: Reaction mechanism of ethane oxidation from DFT calculations. The Gibbs free energy profiles and reaction pathways of H2O2 generation (a), ethanol formation (b), acetaldehyde formation (c), and acetate acid formation (d). The energy references for each pathway are INT1-2 for (a), INT2-1 for (b), and [Cl3Pd(OH)2]− for both (c) and (d), respectively
Paper: Palladium-catalyzed selective oxidation of ethane to acetate acid. Ting Li, et al. Natl Sci Rev. 2025 Nov;12(11). PMC12596251, F4
Pathway figure: Reaction mechanism of ethane oxidation from DFT calculations
